Organism: Caulobacter vibrioides (strain ATCC 19089 / CIP 103742 / CB 15) (Caulobacter crescentus)

Sub-pathway: (S)-dihydroorotate from bicarbonate
Step 1 of 3: Carbamoyl phosphate synthase small chain, gene carA (CC_2834), UniProt Q9A4J7, EC 6.3.5.5
  hydrogencarbonate + L-glutamine + 2 ATP + H2O = carbamoyl phosphate + L-glutamate + 2 ADP + phosphate + 2 H(+) [RHEA:18633]
  L-glutamine + H2O = L-glutamate + NH4(+) [RHEA:15889]
  Function: Small subunit of the glutamine-dependent carbamoyl phosphate synthetase (CPSase). CPSase catalyzes the formation of carbamoyl phosphate from the ammonia moiety of glutamine, carbonate, and phosphate donated by ATP, constituting the first step of 2 biosynthetic pathways, one leading to arginine and/or urea and the other to pyrimidine nucleotides. The small subunit (glutamine amidotransferase) binds and cleaves glutamine to supply the large subunit with the substrate ammonia.
  Evidence for the pathway: by sequence model
Step 1 of 3: Carbamoyl phosphate synthase large chain, gene carB (CC_2900), UniProt Q9A4D6, EC 6.3.4.16, 6.3.5.5
  hydrogencarbonate + L-glutamine + 2 ATP + H2O = carbamoyl phosphate + L-glutamate + 2 ADP + phosphate + 2 H(+) [RHEA:18633]
  hydrogencarbonate + NH4(+) + 2 ATP = carbamoyl phosphate + 2 ADP + phosphate + 2 H(+) [RHEA:18029]
  Cofactors: Mg(2+), Mn(2+)
  Function: Large subunit of the glutamine-dependent carbamoyl phosphate synthetase (CPSase). CPSase catalyzes the formation of carbamoyl phosphate from the ammonia moiety of glutamine, carbonate, and phosphate donated by ATP, constituting the first step of 2 biosynthetic pathways, one leading to arginine and/or urea and the other to pyrimidine nucleotides. The large subunit (synthetase) binds the substrates ammonia (free or transferred from glutamine from the small subunit), hydrogencarbonate and ATP and carries out an ATP-coupled ligase reaction, activating hydrogencarbonate by forming carboxy phosphate which reacts with ammonia to form carbamoyl phosphate.
  Evidence for the pathway: by sequence model
Step 2 of 3: Aspartate carbamoyltransferase catalytic subunit, gene pyrB (CC_2443), UniProt Q9A5K4, EC 2.1.3.2
  carbamoyl phosphate + L-aspartate = N-carbamoyl-L-aspartate + phosphate + H(+) [RHEA:20013]
  Evidence for the pathway: by sequence model

Sub-pathway: UMP from orotate
Step 1 of 2: Orotate phosphoribosyltransferase, gene pyrE (CC_1555), UniProt Q9A810, EC 2.4.2.10
  orotidine 5'-phosphate + diphosphate = orotate + 5-phospho-alpha-D-ribose 1-diphosphate [RHEA:10380]
  Cofactors: Mg(2+)
  Function: Catalyzes the transfer of a ribosyl phosphate group from 5-phosphoribose 1-diphosphate to orotate, leading to the formation of orotidine monophosphate (OMP).
  Evidence for the pathway: by sequence model
Step 2 of 2: Orotidine 5'-phosphate decarboxylase, gene pyrF (CC_0105), UniProt Q9ABW5, EC 4.1.1.23
  orotidine 5'-phosphate + H(+) = UMP + CO2 [RHEA:11596]
  Function: Catalyzes the decarboxylation of orotidine 5'-monophosphate (OMP) to uridine 5'-monophosphate (UMP).
  Evidence for the pathway: by sequence model

Pathway: UMP biosynthesis via de novo pathway (pyrimidine metabolism) in Caulobacter vibrioides (strain ATCC 19089 / CIP 103742 / CB 15) (Caulobacter crescentus).
